# BetX betaine-specific binding protein (betX, PA3236)

Organism: Pseudomonas aeruginosa PAO1
Location: Unknown
General function: glycine betaine transport, transport, glycine betaine transport, glycine betaine catabolic process
Specific function: quaternary ammonium group binding, transporter activity, quaternary-ammonium-compound-transporting ATPase activity

## Gene Ontology
Component: periplasmic space; ATP-binding cassette (ABC) transporter complex
Function: quaternary ammonium group binding; transporter activity; quaternary-ammonium-compound-transporting ATPase activity
Process: glycine betaine transport; transport; glycine betaine transport; glycine betaine catabolic process